# NADH dehydrogenase [ubiquinone] flavoprotein 3, mitochondrial (gene NDUFV3, UniProt P56181, HMDBP00148, locus 21q22.3); also called CI-9kD, Complex I-9kD, NADH-ubiquinone oxidoreductase 9 kDa subunit, Renal carcinoma antigen NY-REN-4

Organism: Homo sapiens
Type: enzyme
Location: Peripheral membrane protein; Mitochondrion inner membrane; Matrix side
General function: Involved in NADH dehydrogenase (ubiquinone) activity
Specific function: Accessory subunit of the mitochondrial membrane respiratory chain NADH dehydrogenase (Complex I), that is believed not to be involved in catalysis. Complex I functions in the transfer of electrons from NADH to the respiratory chain. The immediate electron acceptor for the enzyme is believed to be ubiquinone

## Associated metabolites
NADH

## References
PMID 14702039, PMID 15489334, PMID 10508479, PMID 12611891, PMID 9344673, PMID 10950923